Candidate Homo sapiens genes, from OCR of the figure and alias matching: C3AR1, C3, IL17A

Caption: Model summarizing the role of local C3 in the development of renal fibrosis. Local C3 secretion by macrophages may be contributed to the pathogenesis of renal TILs, involving the production of IL-17A and activation of ERK and STAT3 signaling pathway.
Paper: Complement C3 Produced by Macrophages Promotes Renal Fibrosis via IL-17A Secretion. Yanyan Liu, et al. Front Immunol. 2018;9:2385. PMC6204358, F10
Pathway figure: Local C3 in the development of renal fibrosis
